Organism: Staphylococcus aureus (strain Mu3 / ATCC 700698)

Sub-pathway: N-formimidoyl-L-glutamate from L-histidine
Step 3 of 3: Imidazolonepropionase, gene hutI (SAHV_2314), UniProt A7X5T3, EC 3.5.2.7
  4-imidazolone-5-propanoate + H2O = N-formimidoyl-L-glutamate [RHEA:23660]
  Cofactors: Zn(2+), Fe(3+)
  Location: Cytoplasm
  Evidence for the pathway: by sequence model

Sub-pathway: L-glutamate from N-formimidoyl-L-glutamate (hydrolase route)
Step 1 of 1: Formimidoylglutamase, gene hutG (SAHV_2318), UniProt A7X5U0, EC 3.5.3.8
  N-formimidoyl-L-glutamate + H2O = formamide + L-glutamate [RHEA:22492]
  Cofactors: Mn(2+)
  Function: Catalyzes the conversion of N-formimidoyl-L-glutamate to L-glutamate and formamide.
  Evidence for the pathway: by sequence model

Pathway: L-histidine degradation into L-glutamate (amino-acid degradation) in Staphylococcus aureus (strain Mu3 / ATCC 700698).
